Pathway: polypeptide chain elongation
Organism: Candida glabrata (strain ATCC 2001 / BCRC 20586 / JCM 3761 / NBRC 0622 / NRRL Y-65 / CBS 138) (Yeast) (Nakaseomyces glabratus)

Class: Protein biosynthesis

Member: Elongation factor G, mitochondrial, gene MEF1 (CAGL0F01529g), UniProt Q6FUQ6
  Location: Mitochondrion
  Function: Mitochondrial GTPase that catalyzes the GTP-dependent ribosomal translocation step during translation elongation. During this step, the ribosome changes from the pre-translocational (PRE) to the post-translocational (POST) state as the newly formed A-site-bound peptidyl-tRNA and P-site-bound deacylated tRNA move to the P and E sites, respectively. Catalyzes the coordinated movement of the two tRNA molecules, the mRNA and conformational changes in the ribosome.
  Evidence for the pathway: by sequence model
Member: Elongation factor 3, gene TEF3 (CAGL0B03487g), UniProt O93796, EC 3.6.4.-
  ATP + H2O = ADP + phosphate + H(+) [RHEA:13065]
  Location: Cytoplasm, cytosol
  Function: Ribosome-dependent ATPase that functions in cytoplasmic translation elongation (PubMed:39247690). Required for the ATP-dependent release of deacylated tRNA from the ribosomal E-site during protein biosynthesis (By similarity). Stimulates the eEF1A-dependent binding of aminoacyl-tRNA to the ribosomal A-site, which has reduced affinity for tRNA as long as the E-site is occupied (By similarity). Assists translation termination by stimulating the release of nascent protein from the ribosome by release factors (By similarity).
  Evidence for the pathway: curator inference
